CYP8B1, cytochrome P450, family 8, subfamily B, polypeptide 1 (Homo sapiens)

Lipid-related gene in the LIPID MAPS Proteome Database (LMP000541). Gene ID 1582. UniProt Q9UNU6.

Synonyms: CP8B; CYP12
Alternate names: 7-alpha-hydroxycholest-4-en-3-one 12-alpha-hydroxylase; CYPVIIIB1; cytochrome P450 8B1; sterol 12-alpha-hydroxylase; 7 alpha-hydroxy-4-cholesten-3-one 12-alpha-hydroxylase; 7-alpha-hydroxy-4-cholesten-3-one 12-alpha-hydroxylase; cytochrome P450, subfamily VIIIB (sterol 12-alpha-hydroxylase), polypeptide 1
Map Location: 3p22.1
EC Number: 1.14.13.95
Summary: This gene encodes a member of the cytochrome P450 superfamily of enzymes. The cytochrome P450 proteins are monooxygenases which catalyze many reactions involved in drug metabolism and synthesis of cholesterol, steroids and other lipids. This endoplasmic reticulum membrane protein catalyzes the conversion of 7 alpha-hydroxy-4-cholesten-3-one into 7-alpha,12-alpha-dihydroxy-4-cholesten-3-one. The balance between these two steroids determines the relative amounts of cholic acid and chenodeoxycholic acid both of which are secreted in the bile and affect the solubility of cholesterol. This gene is unique among the cytochrome P450 genes in that it is intronless. [provided by RefSeq, Jul 2008]
Catalytic Activity: 7-alpha-hydroxycholest-4-en-3-one + NADPH + O(2) = 7-alpha,12-alpha-dihydroxycholest-4-en-3-one + NADP(+) + H(2)O.
Cofactor: Name=heme; Xref=ChEBI
Function: Involved in bile acid synthesis and is responsible for the conversion of 7 alpha-hydroxy-4-cholesten-3-one into 7 alpha, 12 alpha-dihydroxy-4-cholesten-3-one. Responsible for the balance between formation of cholic acid and chenodeoxycholic acid. Has a rather broad substrate specificity including a number of 7-alpha- hydroxylated C27 steroids.
Similarity: Belongs to the cytochrome P450 family.
Subcellular Location: Endoplasmic reticulum membrane; Single-pass membrane protein. Microsome membrane; Single-pass membrane protein.
Tissue Specificity: Liver.
KEGG pathways: PPAR signaling pathway; Primary bile acid biosynthesis
Reactome pathways: Synthesis of Prostaglandins (PG) and Thromboxanes (TX)
GO function: 7alpha-hydroxycholest-4-en-3-one 12alpha-hydroxylase activity (IEA); heme binding (IBA); iron ion binding (IEA); oxygen binding (TAS); sterol 12-alpha-hydroxylase activity (IBA)
GO process: bile acid biosynthetic process (TAS); bile acid metabolic process (TAS); lipid metabolic process (IBA); small molecule metabolic process (TAS); sterol metabolic process (TAS); xenobiotic metabolic process (TAS)
GO component: endoplasmic reticulum (IBA); endoplasmic reticulum membrane (TAS); integral component of membrane (IEA)
Domains: Cytochrome P450; Cytochrome P450, E-class, group IV; Cytochrome P450, cholesterol 7-alpha-monooxygenase-type